Reaction: 1,2-Diacyl-sn-glycerol(16:0/14:0) + Phosphatidylethanolamine(18:0/16:0) = Triacylglycerol (16:0/14:0/16:0) + 1-octadecanoyl-sn-glycero-3-phosphoethanolamine
Not balanced or not checked.
Compounds:
- 1,2-Diacyl-sn-glycerol(16:0/14:0) (MNXM1091510; biggM:12dgr160140)
- Phosphatidylethanolamine(18:0/16:0) (MNXM1093867; biggM:pe180160)
- Triacylglycerol (16:0/14:0/16:0) (MNXM1094172; biggM:tag160140160)
- 1-octadecanoyl-sn-glycero-3-phosphoethanolamine (MNXM722840; chebi:75036), C23H48NO7P, charge 0, SMILES CCCCCCCCCCCCCCCCCC(=O)OC[C@@H](O)COP(=O)([O-])OCC[NH3+]

The same reaction in each source database:
- BiGG: 1-Acyl-sn-glycero-3-phosphoethanolamine (n-C18:0) + Triacylglycerol (16:0/14:0/16:0) = 1,2-Diacyl-sn-glycerol(16:0/14:0) + Phosphatidylethanolamine(18:0/16:0)

Names: Phospholipid: diacylglycerol acyltransferase (16:0/14:0/16:0)

Source identifiers: BiGG PLDAGAT_PALM_MYRS_PALM_PE_12_c
MetaNetX MNXR162038
